MNXR167345: reaction in the MetaNetX namespace

Reaction: a 1-O-(1Z-alkenyl)-sn-glycero-3-phosphoethanolamine + (9Z)-octadecenoyl-CoA = 1-O-(1Z)-alkenyl-2-(9Z)-octadecenoyl-sn-glycero-3-phosphoethanolamine + CoA
Not balanced or not checked.
Compounds:
- a 1-O-(1Z-alkenyl)-sn-glycero-3-phosphoethanolamine (MNXM1107282; chebi:77288), C7H15NO6P*, charge 0, SMILES [*]/C=C\OC[C@@H](O)COP(=O)([O-])OCC[NH3+]
- (9Z)-octadecenoyl-CoA (MNXM1364155; chebi:57387), C39H64N7O17P3S, charge -4, SMILES CCCCCCCC/C=C\CCCCCCCC(=O)SCCNC(=O)CCNC(=O)[C@H](O)C(C)(C)COP(=O)([O-])OP(=O)([O-])OC[C@H]1O[C@@H](N2C=NC3=C2N=CN=C3N)[C@H](O)[C@@H]1OP(=O)([O-])[O-]
- 1-O-(1Z)-alkenyl-2-(9Z)-octadecenoyl-sn-glycero-3-phosphoethanolamine (MNXM146815; chebi:77291), C25H47NO7P*, charge 0, SMILES [*]/C=C\OC[C@H](COP(=O)([O-])OCC[NH3+])OC(=O)CCCCCCC/C=C\CCCCCCCC
- CoA (MNXM727276; chebi:57287), C21H32N7O16P3S, charge -4, SMILES CC(C)(COP(=O)([O-])OP(=O)([O-])OC[C@H]1O[C@@H](N2C=NC3=C2N=CN=C3N)[C@H](O)[C@@H]1OP(=O)([O-])[O-])[C@@H](O)C(=O)NCCC(=O)NCCS

The same reaction in each source database:
- Rhea 37631: a 1-O-(1Z-alkenyl)-sn-glycero-3-phosphoethanolamine + (9Z)-octadecenoyl-CoA = 1-O-(1Z)-alkenyl-2-(9Z)-octadecenoyl-sn-glycero-3-phosphoethanolamine + CoA
